Amodiaquine
Chlorocebus aethiops, Comparative Toxicogenomics Database, MeSH D000655

Effects on cell and tissue processes:
- Amodiaquine results in decreased viral life cycle, in Vero Cells (PMID 17176632)
